The renin-angiotensin system (RAS), its bypass loops and convergent signaling pathways, and medications that target key steps of these pathways
Therapeutic Targeting of Cancer Stem Cells in Human Glioblastoma by Manipulating the Renin-Angiotensin System. David C. H. Tan, et al. Cells. 2019 Nov;8(11):1364. PMC6912312, F1

The renin-angiotensin system (RAS), its bypass loops and convergent signaling pathways, and medications that target key steps of these pathways. The classical RAS, highlighted in black, regulates blood pressure, stem cells and tumor development. Bypass loops of the RAS, highlighted in blue, involves enzymes such as cathepsins B, D and G provide redundancy, while other signaling pathways such as the COX-2 pathway and the IGF/IGFR-1 pathway, highlighted in green, converge on the RAS, to activate the pro-renin receptor. Key steps of the RAS and related pathways can be inhibited by commonly available medications, highlighted in red. Angiotensinogen (AGN) is physiologically synthesized and released by the liver and is cleaved by renin which is released by the kidneys, to form angiotensin I (ATI). Renin is formed following binding of pro-renin to the pro-renin receptor. Production pro-renin is reduced by β-blockers, and renin can be directly blocked using aliskerin. ATI is converted to angiotensin II (ATII) by angiotensin-converting enzyme (ACE), normally produced by the lungs. ACE can be blocked using ACE inhibitors (ACEI). ATII interacts with the G-protein coupled receptors ATII receptor 1 (ATIIR1) and ATII receptor 2 (ATIIR2), to restore homeostasis. ATIIR1 can be blocked using an ATIIR1 blocker (ARB). Cathepsins B and D are also renin-activating enzymes that convert pro-renin to renin. Curcumin inhibits the activities of cathepsin B. Cathepsin D also converts AGN to ATI, and cathepsin G converts ATI to ATII or AGN directly to ATII. The COX-2 pathway and the IGF/IGFR-1 pathway can be blocked using non-steroidal anti-inflammatory drugs (NSAIDS) and metformin, respectively.

Possible Homo sapiens genes, matched automatically to the figure's text: CTSA, CTSB, CTSC, CTSD, CTSE, CTSF, CTSG, CTSH, CTSK, CTSL, CTSO, CTSS, CTSV, CTSW, CTSZ, PTGS2, IGF1, FCGR1A, FCGR1BP, FCGR1CP, ACE, BEST1
